Pathway figure: Partial synthesis pathway of GSLs
Paper: A genetic model of substrate deprivation therapy for a glycosphingolipid storage disorder. Yujing Liu, et al. J Clin Invest. 1999 Feb 15;103(4):497-505. PMC408106, F1
Automatic matches of the figure's words to Homo sapiens gene names (unchecked): GP2, MICE, HEXB

Caption: Partial synthesis pathway of GSLs. GA2 glycolipid, GalNAcβ1′ 4Galβ1′ 4Glcβ1′ 1Cer, and GM2 ganglioside, GalNAcβ1′ 4(NeuAcα2′ 3)Galβ1′ 4Glcβ1′ 1Cer, are highlighted as the major glycolipid storage products in the Sandhoff's disease model mice. GM3: NeuAcα2′ 3Galβ1′ 4Glcβ1′1Cer; GD3: NeuAcα2′ 8NeuAcα2′ 3Galβ1′ 4Glcβ1′1Cer; GD2: GalNAcβ1′ 4(NeuAcα2 ′ 8NeuAcα2′ 3)Galβ1′ 4Glcβ1′ 1Cer. Note that the gene encoding GalNAcT is known as Galgt1 and was formally known as Ggm2 (). Cer, ceramide; GSLs, glycosphingolipids.
